Pathway figure: Effect of chronic ethanol consumption in rhesus macaques on the nucleus accumbens core transcriptome
Paper: Effect of chronic ethanol consumption in rhesus macaques on the nucleus accumbens core transcriptome. Nicole Walter, et al. Addict Biol. ;26(5):e13021-e13021. PMC8588809, F2
Text mining of the figure suggests these Homo sapiens genes: PC, ATG13, ULK1, EIF4E, HIF1A, TSC2, TSC1, RHEB, INSR, EIF4B, PDK1, RHO, RPS6, ELF3

Caption: Ingenuity Pathway Analysis observed and predicted impact on mTOR signaling in HD versus control. Red and green indicate observed increased and decreased expression, respectively. Orange and blue indicate predicted activation and inhibition, respectively
